Pathway figure: SUMOylation suppresses inflammation in cerebral ischemia
Paper: The role of SUMOylation in regulating proteins that drive neuronal disease progression. Aditya Sidharth, et al. Biochem Biophys Rep. 2026 Sep;47(NA). PMC13324495, F5
Automatic matches of the figure's words to Homo sapiens gene names (unchecked): SUMO2, ANXA1, ARG1

Caption: SUMOylation suppresses inflammation in cerebral ischemia. SUMO-2-mediated SUMOylation of ANXA1 enables its binding to IKKα for autophagic degradation. This suppresses NF-κB signaling, thereby halting the pro-inflammatory response and activating anti-inflammatory cytokines, such as TGF-β. Ultimately, this pathway enhances recovery from ischemic stress in both in vitro and in vivo models
